EC 1.14.11.10: pyrimidine-deoxynucleoside 1'-dioxygenase (BRENDA)
Reaction: 2'-deoxyuridine + 2-oxoglutarate + O2 = Uracil + 2-deoxyribonolactone + succinate + CO2
Class: Oxidoreductases > Acting on paired donors, with incorporation or reduction of molecular oxygen > With 2-oxoglutarate as one donor, and incorporation of one atom of oxygen into each donor
Synonyms: oxygenase, deoxyuridine-uridine 1'-di-

Stubbe, J. Identification of two alpha-ketoglutarate-dependent dioxygenases in extracts of Rhodotorula glutinis catalyzing deoxyuridine hydroxylation (1985), J. Biol. Chem., 260, 9972-9975.
Organisms: Rhodotorula glutinis
Natural substrates and products: 2'-deoxyuridine + 2-oxoglutarate + O2 -> uracil + deoxyribonolactone + succinate + CO2
Substrates and products: 2'-deoxy-2'-fluorouridine + 2-oxoglutarate + O2 -> uracil + 2-fluororibonolactone + succinate + CO2; uridine + 2-oxoglutarate + O2 -> ribonolactone + uracil + succinate + CO2
Cofactors: ascorbate (requirement)
Metals and ions: Fe2+ (requirement)
Specific activity: 5 µmol/min/mg
Localisation: cytoplasm
pH optimum: 7.5 (assay at)
Temperature optimum: 25 °C (assay at)
Storage: -20°C, stable for at least a month in 0.02 M sodium phosphate buffer, pH 7.5, with 0.1 mM EDTA